ANAPC16
Organism: Homo sapiens
Identifier: Q96DE5
Protein name: Anaphase-promoting complex subunit 16

Regulation collected from pathway and interaction resources:
1. AR (Androgen receptor) regulates transcription of ANAPC16 [HTRIdb; PMID 20610535]
2. FOXP3 (Forkhead box protein P3) regulates transcription of ANAPC16 [HTRIdb; PMID 20554955]
3. HIF1A (Hypoxia-inducible factor 1-alpha) regulates transcription of ANAPC16 [HTRIdb; PMID 19828020]
4. hsa-miR-125b targets the mRNA of ANAPC16 [miRecords; PMID 18056640]
5. hsa-miR-15a-5p targets the mRNA of ANAPC16 [miRecords; PMID 18362358]
6. hsa-miR-16 targets the mRNA of ANAPC16 [miRecords; PMID 18362358]
7. Binding partners, no direction known: CDC27 [HINT, Lit-BM-17; PMID 20360068, 25490258, 26083744, 27120157, 27259151, 27509861, 27522463, 31455778, 32307883, 33789095, 33961781, 35271311, 37735619, 21043528, 22193957]

Intercellular roles and location: intracellular